VEGFD: pathway-derived functional interactions
Reactome functional interaction network. Organism: Homo sapiens.

- VEGFD acts on [activation, same reaction] GRB2, SHC1, SOS1.
- VEGFD acts on [activation] MAP2K4, PIK3CA, PIK3R1.
- VEGFD is acted on by [expression control] HIF1A.
- VEGFD is functionally linked, without direction, to [same complex, shared input] COL1A1, COL1A2, CRK, FLT4, FN1, ITGA1, ITGA2, ITGA4, ITGA5, ITGA9, ITGB1, KDR.
- VEGFD is functionally linked, without direction, to [same complex] VEGFC.